AMOT: innate immunity interactions
Curated in InnateDB. Organism: Homo sapiens.

APP interacts with AMOT (physical association). protein array, PMID 21832049
USP11 interacts with AMOT (physical association). anti tag coimmunoprecipitation, epithelial cell, embryonic kidney cell line, PMID 19615732; affinity chromatography technology, PMID 19615732